Reaction: Keratan sulfate II (core 4-linked), degradation product 4 + sulfate = Keratan sulfate II (core 4-linked), degradation product 3 + H2O
Not balanced or not checked.
Compounds:
- Keratan sulfate II (core 4-linked), degradation product 4 (MNXM12006; biggM:ksii_core4_deg4)
- sulfate (MNXM58; chebi:16189), O4S, charge -2, SMILES O=S(=O)([O-])[O-]
- Keratan sulfate II (core 4-linked), degradation product 3 (MNXM8810; biggM:ksii_core4_deg3)
- H2O (WATER; mnx:WATER), H2O, charge 0, SMILES [H]O[H]

The same reaction in each source database:
- BiGG: H+ + Keratan sulfate II (core 4-linked), degradation product 4 + Sulfate = H2O H2O + Keratan sulfate II (core 4-linked), degradation product 3

Names: N-acetylglucosamine-6-sulfatase, lysosomal

Source identifiers: BiGG S6TASE26ly
MetaNetX MNXR104226
